Data on one enzyme class from the literature (BRENDA) (part 4 of 7)
Reaction: a nucleoside triphosphate + H2O = A nucleotide + diphosphate
IC50 in Rattus sp.: 0.012 mM for Reactive blue 2 (P2-purinoceptor antagonist, potent inhibitor, IC50: 0.012 mM) [Grobben 2000]; 0.012 mM for pyridoxal phosphate-6-azophenyl-2',4'disulfonic acid (P2-purinoceptor antagonist, potent inhibitor, IC50: 0.012 mM) [Grobben 2000]; 0.022 mM for 4,4'-diisothiocyanatostilbene-2,2' disulfonic acid (P2-purinoceptor antagonist, less potent inhibition, IC50: 0.022 mM) [Grobben 2000]; 0.036 mM for 5'-phosphoadenosine 3'-phosphate (P2-purinoceptor antagonist, less potent inhibitor, IC50: 0.036 mM) [Grobben 2000]; 0.072 mM for suramin (P2-purinoceptor antagonist, less potent inhibitor, IC50: 0.072 mM) [Grobben 2000]
KM in Rattus sp.: 0.04 mM for GDP-mannose [Byrd 1985]; 0.21 mM for p-nitrophenyl 5'-TMP [Byrd 1985]; 1.23 mM for FAD [Byrd 1985]; 0.017 mM for ATP [Grobben 1999]; 15 mM for thymidine 5'-monophosphate p-nitrophenyl ester [Bischof 1975]; 20 mM for NADH [Bischof 1975]; 24 mM for UDP-glucose [Bischof 1975]; 28 mM for ATP [Bischof 1975]; 28 mM for NAD+ [Bischof 1975]; 30 mM for UTP [Bischof 1975]; 20 mM for thymidine 5'-monophosphate p-nitrophenyl ester [Decker 1972]; 33 mM for UTP [Decker 1972]; 50 mM for UDP-glucose [Decker 1972]; 78 mM for ATP [Decker 1972]; 4.6 mM for NADH [Bachorik 1972]; 14.9 mM for UDP-glucose [Bachorik 1972]; 18.9 mM for ADP-ribose [Bachorik 1972]; 31.2 mM for NAD+ [Bachorik 1972]
Specific activity in Rattus sp.: 13 µmol/min/mg [Lopez-Gomez 1998]; 411 µmol/min/mg (phosphodiesterase activity) [Uriarte 1995]; 4.7 µmol/min/mg [Byrd 1985]; 145-182 µmol/min/mg [Bischof 1975]; 151 µmol/min/mg [Decker 1972]; 9.1 µmol/min/mg [Bachorik 1972]
Localisation in Rattus sp.: membrane [Lopez-Gomez 1998, Uriarte 1995, Bachorik 1972]; brush border [Byrd 1985]; plasma membrane [Grobben 2000, Grobben 1999, Bischof 1975, Decker 1972]; endoplasmic reticulum [Bischof 1975]; nucleus [Bischof 1975]
Source tissue in Rattus sp.: liver [Lopez-Gomez 1998, Uriarte 1995, Bischof 1975, Decker 1972, Bachorik 1972]; intestine [Byrd 1985]; glioma cell [Grobben 2000]; glioma cell (homologue to plasma cell membrane glycoprotein PC-1) [Grobben 1999]
Post-translational modification in Rattus sp.: phosphoprotein (autophosphorylation by protein threonin kinase activity with intrinsic dephosphorylase activity) [Uriarte 1995]; glycoprotein [Bischof 1975]
Subunits in Rattus sp.: tetramer (2 * 118000 + 2 * 128000, SDS-PAGE) [Uriarte 1995]; monomer (1 * 137000, SDS-PAGE) [Bischof 1975]
Molecular weight in Rattus sp.: 118000 Da (2 * 118000 + 2 * 128000, SDS-PAGE) [Uriarte 1995]; 128000 Da (2 * 118000 + 2 * 128000, SDS-PAGE) [Uriarte 1995]; 500000 Da (gel filtration) [Uriarte 1995]; 137000 Da (1 * 137000, SDS-PAGE) [Bischof 1975]
pH optimum in Rattus sp.: 7-8.5 [Byrd 1985]; 10 [Grobben 1999]; 9.7 [Bischof 1975]; 9 [Decker 1972, Bachorik 1972]
pH stability in Rattus sp.: 6 (inactivation below, very stable at alkaline pH) [Bischof 1975]; 6 (instability below) [Decker 1972]; 6-9 (completely stable between, less stable at lower pH) [Bachorik 1972]
Thermal stability in Rattus sp.: 65 °C (half-life: 6.4-10.4 min) [Byrd 1985]
Storage in Rattus sp.: -20°C, bovine serum albumin, 1mg/ml, 1 year [Lopez-Gomez 1998]; 4°C, lyophilized, no loss of activity [Bischof 1975]
Purification in Rattus sp.: partial [Lopez-Gomez 1998, Byrd 1985, Grobben 1999, Bachorik 1972]; to homogemeity, chromatography steps, trifunctional enzyme, displaying phosphodiesterase-1/diphosphatase- and protein threonin kinase activity, that also phosphorylates histone IIa [Uriarte 1995]; to homogeneity, affinity chromatography [Bischof 1975]; to homogeneity, chromatography rechniques [Decker 1972]
Natural substrates and products in Rattus norvegicus: the enzyme is an oligomannosidic glycoprotein that may participate in neural cell communication [Ohe 2003]; ATP + H2O -> AMP + diphosphate [Lee 2017]; CTP + H2O -> CMP + diphosphate [Lee 2017]; GTP + H2O -> GMP + diphosphate [Lee 2017]; UTP + H2O -> UMP + diphosphate [Lee 2017]
Substrates and products in Rattus norvegicus: thymidine-5'-L-monophosphate p-nitrophenyl ester + H2O -> thymidine 5'-monophosphate + p-nitrophenol [Ohe 2003]; Ap3A + H2O -> ? [Vollmayer 2003]; diadenosine 5',5''-P1,P3-triphosphate + H2O -> 5'-ADP + 5'-AMP (NPP3) [Vollmayer 2003]; diadenosine 5',5''-P1,P4-tetraphosphate + H2O -> ATP + 5'-AMP (NPP3) [Vollmayer 2003]; diadenosine 5',5''-P1,P5-pentaphosphate + H2O -> p4A + 5'-AMP (NPP3) [Vollmayer 2003]; diguanosine 5',5'''-P1,P4-tetraphosphate + H2O -> GTP + 5'-GMP (NPP3) [Vollmayer 2003]; nucleotide ester-forming alcoholytic activity [Cameselle 2001]; p-nitrophenyl 5'-thymidine monophosphate + H2O -> 4-nitrophenol + TMP [Fuerstenau 2006]; ATP + H2O -> AMP + diphosphate [Fuerstenau 2008]; 4-nitrophenyl-5'-TMP + H2O -> 4-nitrophenol + 5'-TMP [Henz 2009, Buffon 2010, Laketa 2010, Pochmann 2012]; 4-nitrophenyl-5'-thymidine monophosphate + H2O -> 4-nitrophenol + 5'-thymidine monophosphate (artificial substrate) [Lee 2017]; NPP1 hydrolyzes a wide range of phosphodiester bonds, e.g. in nucleoside triphosphates, (cyclic) dinucleotides, and nucleotide sugars yielding nucleoside 5'-monophosphates as products. Its main substrate is ATP which is cleaved to AMP and diphosphate. Purine nucleotides (ATP and GTP) are better substrates than pyrimidine nucleotides (CTP and UTP) [Lee 2017]
Metals and ions in Rattus norvegicus: Ca2+ (catalytic rate is similar in presence of Ca2+ and Mg2+, NPP3) [Vollmayer 2003]; Mg2+ (catalytic rate is similar in presence of Ca2+ and Mg2+, NPP3) [Vollmayer 2003]; Ca2+ (great stimulation) [Fuerstenau 2006]; Mg2+ (slight stimulation) [Fuerstenau 2006]; I NPP is not further stimulated by the addition of of crescent concentrations of Ca2+ or Mg2+ [Buffon 2010]; Mg2+ (required) [Pochmann 2012]
Activators (+) in Rattus norvegicus: there is an age-dependent increase in the relative expression of NPP1 in brain except in hippocampus, where the higher relative expression is found in 14-day-old rats [Cognato 2008]
Inhibitors (-) in Rattus norvegicus: Cibacron blue (0.1 mM, substrate Ap4A, strong inhibition, NPP1) [Vollmayer 2003]; EDTA (NPP3) [Vollmayer 2003]; NPP3 is not affected by 0.1 mM suramin [Vollmayer 2003]; pyridoxal phosphate-6-azophenyl-2',4'-disulfonic acid (0.1 mM, substrate Ap4A, about 85% inhibition, NPP3) [Vollmayer 2003]; AMP (0.5 mM, inhibition) [Fuerstenau 2006]; EDTA (0.1 mM, complete inhibition) [Fuerstenau 2006]; L-phenylalanine (5 mM, 10% loss of activity) [Fuerstenau 2006]; suramin (0.25 mM, inhibition) [Fuerstenau 2006]; N-omega-nitro-L-arginine methyl ester (enzyme activity is decreased in serum and platelets from N-omega-nitro-L-arginine methyl ester -treated rats) [Fuerstenau 2008]; there is a decrease in relative expression of NPP3 in brain through rat aging [Cognato 2008]; EDTA (at 0.5 mM, EDTA greatly reduces the catalytic activity) [Buffon 2010]; 2',3'-dialdehyde ATP (competitive inhibition) [Laketa 2010]; 2-methylthioadenosine 5'-triphosphate (competitive inhibition) [Laketa 2010]; 3'-O-(4-benzoyl)benzoyladenosine 5'-triphosphate (competitive inhibition) [Laketa 2010]; ADP (competitive inhibition) [Laketa 2010]; alpha,beta-methylene ADP (mixed inhibition) [Laketa 2010]; alpha,beta-methylene ATP (competitive inhibition) [Laketa 2010]; AMP (competitive inhibition) [Laketa 2010]; ATP (competitive inhibition) [Laketa 2010]; EDTA [Pochmann 2012]; no inhibition by gadolinium chloride, levamisole, heparin, and lysophosphatidic acid in the soluble and microsomal fractions [Pochmann 2012]; suramin (a P2 receptor antagonist and an inhibitor of E-NTPDase and NPP1-2 activities) [Pochmann 2012]; alpha,beta-metADP (mixed inhibition type) [Lee 2017]; alpha,beta-metATP (competitive inhibition) [Lee 2017]; benzoyl-ATP (competitive inhibition) [Lee 2017]; dialATP [Lee 2017]
Ki in Rattus norvegicus: 0.0022 mM for alpha,beta-metATP (pH and temperature not specified in the publication, versus 4-nitrophenyl-5'-thymidine monophosphate) [Lee 2017]; 0.0096 mM for alpha,beta-metADP (pH and temperature not specified in the publication, versus 4-nitrophenyl-5'-thymidine monophosphate) [Lee 2017]; 0.0098 mM for dialATP (pH and temperature not specified in the publication) [Lee 2017]; 0.0205 mM for benzoyl-ATP (pH and temperature not specified in the publication) [Lee 2017]
KM in Rattus norvegicus: 0.0495 mM for Ap3A (pH 8.5, NPP3) [Vollmayer 2003]; 0.106 mM for p-nitrophenyl 5'-thymidine monophosphate (pH 8.9, 37°C) [Fuerstenau 2006]; 0.0618 mM for 4-nitrophenyl-5'-TMP (pH and temperature not specified in the publication) [Laketa 2010]; 0.0919 mM for 4-nitrophenyl-5'-TMP (microsomal fraction, pH 8.9, 37°C) [Pochmann 2012]; 0.1185 mM for 4-nitrophenyl-5'-TMP (soluble fraction, pH 8.9, 37°C) [Pochmann 2012]; kinetic analysis [Lee 2017]; 0.0618 mM for 4-nitrophenyl-5'-thymidine monophosphate (pH and temperature not specified in the publication, serum enzyme) [Lee 2017]; 0.0914 mM for 4-nitrophenyl-5'-thymidine monophosphate (pH and temperature not specified in the publication, heart enzyme) [Lee 2017]; 0.108 mM for 4-nitrophenyl-5'-thymidine monophosphate (pH and temperature not specified in the publication, Walker 256 tumor cell line) [Lee 2017]
Specific activity in Rattus norvegicus: 2894 µmol/min/mg (pH 8.9, 37°C, intact platelet preparation) [Fuerstenau 2006]
Function in Rattus norvegicus: physiological function (isozyme NPP 3 is important for tumor development, once it is more expressed in solid tumor when compared with the ascitic form) [Buffon 2010]; physiological function (NPP activity is involved in generation, breakdown, and recycling of extracellular adenine nucleotides in the vascular compartment) [Laketa 2010]; physiological function (the enzyme might be involved in nucleotide signalling in the cardiac tissue) [Pochmann 2012]; evolution (ecto-nucleotide pyrophosphatase/phosphodiesterase 1 (NPP1) is a metalloenzyme that belongs to the NPP family, which comprises seven subtypes (NPP1-7)) [Lee 2017]; physiological function (the enzyme is involved in various biological processes including bone mineralization, soft tissue calcification, insulin receptor signalling, cancer cell proliferation and immune modulation) [Lee 2017]
Expression in Rattus norvegicus: up-regulated (the activity of E-NPP is significantly enhanced after treatment with imipramine (10 mg/ml, 29% increase of activity), fluoxetine (20 mg/ml, 35% increase of activity), or moclobemide (30 mg/ml, 29% increase of activity)) [Henz 2009]; up-regulated (the mRNA expression in the cells of the ascitic form of Walker 256 tumor reveals transcripts for isoforms NPP2 and NPP3, whereas elevated expression of NPP3 is observed in solid tumor, after 6, 10, and 15 days of inoculation) [Buffon 2010]
Localisation in Rattus norvegicus: membrane [Ohe 2003, Cognato 2008]; membrane (of COS cells, NPP3) [Vollmayer 2003]; cell surface [Henz 2009]; soluble [Laketa 2010]; microsome (higher activity than in the soluble fraction) [Pochmann 2012]; soluble (lower activity than in the microsomal fraction) [Pochmann 2012]; membrane (NPP1 is a homodimeric type II transmembrane glycoprotein with an N-terminal transmembrane domain) [Lee 2017]
Source tissue in Rattus norvegicus: brain (highly expressed) [Ohe 2003]; liver [Cameselle 2001]; blood platelet (colocalization of enzyme with an ecto-nucleoside triphosphate diphosphohydrolase and an ecto-5-nucleotidase on platelet surface) [Fuerstenau 2006]; blood platelet [Fuerstenau 2008]; serum [Fuerstenau 2008, Laketa 2010]; brain [Cognato 2008, Lee 2017]; cerebellum [Cognato 2008]; cerebral cortex [Cognato 2008]; corpus striatum [Cognato 2008]; hippocampus [Cognato 2008]; olfactory bulb [Cognato 2008]; salivary gland [Henz 2009]; submandibular gland [Henz 2009]; mammary cancer cell [Buffon 2010]; Walker-256 cell [Buffon 2010]; heart [Pochmann 2012]
Post-translational modification in Rattus norvegicus: glycoprotein (oligomannosidic glycoprotein) [Ohe 2003]; glycoprotein (NPP1 is a homodimeric type II transmembrane glycoprotein) [Lee 2017]
Subunits in Rattus norvegicus: homodimer (NPP1 is a homodimeric type II transmembrane glycoprotein characterized by an N-terminal transmembrane domain, two somatomedin-B-like domains, a catalytic domain and a C-terminal nuclease-like domain) [Lee 2017]
pH optimum in Rattus norvegicus: 8.5-9 (NPP3) [Vollmayer 2003]; 8.5-8.9 [Fuerstenau 2006]; 10.5 [Laketa 2010]; 8.9 (soluble fraction) [Pochmann 2012]; 9.3 (microsomal fraction) [Pochmann 2012]
pH range in Rattus norvegicus: 7.4-8.5 (pH 7.4: about 30% of maximal activity, pH 8.5-9.0: maximal activity, NPP3) [Vollmayer 2003]
Temperature optimum in Rattus norvegicus: 37 °C (assay at) [Pochmann 2012]
Natural substrates and products in Solanum tuberosum: 2',3'-cAMP + H2O -> adenosine monophosphate (low activity for the tetramer) [Bartkiewicz 1985]; NAD+ + H2O -> NMN + AMP (tetramer 4fold more active than dimer) [Bartkiewicz 1985]; 2',3'-cAMP + H2O -> adenosine monophosphate (low activity) [Bartkiewicz 1984]; 3',5'-cAMP + H2O -> adenosine monophosphate (traces of activity) [Bartkiewicz 1984]; 5'-AMP + H2O -> adenosine + phosphate (traces of activity) [Bartkiewicz 1984]; ADP + H2O -> AMP + phosphate (low activity) [Bartkiewicz 1984]; ATP + H2O -> AMP + diphosphate (product: initial product: AMP) [Bartkiewicz 1984]; CDP + H2O -> CMP + phosphate (low activity) [Bartkiewicz 1984]; CTP + H2O -> ? (low activity) [Bartkiewicz 1984]; dATP + H2O -> ? [Bartkiewicz 1984]; mRNA + H2O -> 7-methyl-GMP + ? (reovirus m7-G(5')p3(5')Gm-terminated intact mRNA) [Bartkiewicz 1984]; NAD+ + H2O -> NMN + AMP [Bartkiewicz 1984]; ADP + H2O -> AMP + phosphate [Kole 1976]; ATP + H2O -> AMP + diphosphate [Kole 1976, Kornberg 1950]; mRNA + H2O -> 7-methyl-GMP + ? [Kole 1976]; NAD+ + H2O -> NMN + AMP (best natural substrate tested) [Kole 1976]; FAD + H2O -> FMN + AMP [Kornberg 1950]; NADH + H2O -> NMNH + AMP (reduced and oxidized forms) [Kornberg 1950]; NADP+ + H2O -> nicotinamide nucleotide + adenosine 2',5'-bisphosphate [Kornberg 1950]; thiamine diphosphate + H2O -> ? [Kornberg 1950]
Substrates and products in Solanum tuberosum: bis(p-nitrophenyl)phosphate + H2O -> p-nitrophenol + p-nitrophenylphosphate (dimer nearly 4fold more active than tetramer) [Bartkiewicz 1985]; p-nitrophenyl phenylphosphonate + H2O -> p-nitrophenol + phenylphosphonate (dimer 8fold more active than tetramer) [Bartkiewicz 1985]; P1,P2-di(adenosine-5') diphosphate + H2O -> ? (tetramer 3fold more active than dimer) [Bartkiewicz 1985]; P1,P2-di(thymidine-3') diphosphate + H2O -> ? (very low activity for both dimer and tetramer) [Bartkiewicz 1985]; P1,P2-di(thymidine-5') diphosphate + H2O -> ? (low activity for both dimer and tetramer) [Bartkiewicz 1985]; P1,P3-di(adenosine-5') triphosphate + H2O -> ? (tetramer 2fold more active than dimer) [Bartkiewicz 1985]; thymidine 3'-monophosphate p-nitrophenyl ester + H2O -> thymidine 3'-monophosphate + p-nitrophenol (dimer 10fold more active than tetramer) [Bartkiewicz 1985]; thymidine 5'-monophosphate p-nitrophenyl ester + H2O -> thymidine 5'-monophosphate + p-nitrophenol (equal activity for dimer and tetramer) [Bartkiewicz 1985]; 5',5'-diadenosine tetraphosphate + H2O -> ATP + 5'-AMP [Bartkiewicz 1984]; 5',5'-diadenosine triphosphate + H2O -> ADP + 5'-AMP [Bartkiewicz 1984]; 7-methyl 5'-guanosine 2'-O-methylguanosine triphosphate + H2O -> 7-methyl 5'-guanosine 2'-O-methylguanosine diphosphate + phosphate [Bartkiewicz 1984]; 7-methyl 5'-guanosine 2'-O-methylgunaosine triphosphate + H2O -> 7-methyl-GMP + 7-methyl-GDP + GMP + GDP [Bartkiewicz 1984]; 8-bromo-NAD+ + H2O -> 8-bromo-AMP + NMN (same hydrolysis rate as for NAD+) [Bartkiewicz 1984]; adenosine (alpha,beta-methylene) 5'-triphosphate + H2O -> adenosine (alpha,beta-methylene) 5'-diphosphate + phosphate [Bartkiewicz 1984]; beta-naphthylphenylphosphonate + H2O -> ? (very low activity) [Bartkiewicz 1984]; bis(p-nitrophenyl)phosphate + H2O -> p-nitrophenol + p-nitrophenylphosphate [Bartkiewicz 1984, Kole 1976]; diadenosine 5'-diphosphate + H2O -> adenosine 5'-monophosphate + ? [Bartkiewicz 1984]; diadenosine polyphosphate + H2O -> AMP + ? (from di- to pentaphosphates, hydrolysis rate decreases with chain length) [Bartkiewicz 1984]; guanosine (alpha,beta-methylene) 5'-triphosphate + H2O -> guanosine (alpha,beta-methylene) 5'-diphosphate + phosphate [Bartkiewicz 1984]; p-nitrophenyl phenylphosphonate + H2O -> p-nitrophenol + phenylphosphonate (low activity) [Bartkiewicz 1984]; p-nitrophenylphosphate + H2O -> p-nitrophenol + phosphate [Bartkiewicz 1984, Kole 1976]; thymidine 3'-diphospho 3'-thymidine + H2O -> thymidine 3'-phosphate + thymidine 3'-phosphate (very low activity) [Bartkiewicz 1984]
Substrates and products in Solanum tuberosum: thymidine 3'-monophosphate p-nitrophenyl ester + H2O -> thymidine 3'-monophosphate + p-nitrophenol (low activity) [Bartkiewicz 1984]; thymidine 5'-6-bromo-2-hydroxy-3-naphthoic acid 2-methoxyanilide-naphthylphosphate + H2O -> ? (low activity) [Bartkiewicz 1984]; thymidine 5'-alpha-naphthylphosphate + H2O -> thymidine + alpha-naphthylphosphate (very low activity) [Bartkiewicz 1984, Kole 1976]; thymidine 5'-diphospho 5'-thymidine + H2O -> thymidine 5'-phosphate + thymidine 5'-phosphate (low activity) [Bartkiewicz 1984]; thymidine 5'-monophosphate p-nitrophenyl ester + H2O -> thymidine 5'-monophosphate + p-nitrophenol [Bartkiewicz 1984, Kole 1976]; adenosine 3'-(alpha-naphthylphosphate) -> adenosine + alpha-naphthylphosphate (very low activity) [Kole 1976]; alpha-naphthylphosphate + H2O -> alpha-naphthol + phosphate (low activity) [Kole 1976]; bis-alpha-naphthylphosphate + H2O -> ? (very low activity) [Kole 1976]; thymidine + alpha-naphthylphosphate + H2O -> thymidine 3'-alpha-naphthol + phosphate (very low activity) [Kole 1976]; thymidine 3'-alpha-naphthylphosphate + H2O -> thymidine 3'-alpha-naphthol + phosphate [Kole 1976]; thymidine 3'-diphospho 3'-thymidine + H2O -> thymidine 3'-phosphate + thymidine 3'-phosphate [Kole 1976]; thymidine 3'-monophosphate p-nitrophenyl ester + H2O -> thymidine 3'-monophosphate + p-nitrophenol [Kole 1976]; uridine 3'-(alpha-naphthylphosphate) + H2O -> uridine + alpha-naphthylphosphate (very low activity) [Kole 1976]; uridine 3'-(phenylphosphate) + H2O -> uridine + phenylphosphate (very low activity) [Kole 1976]; nucleotide ester-forming alcoholytic activity [Cameselle 2001]
Inhibitors (-) in Solanum tuberosum: 2',3'-cAMP (7% inhibition at 2 mM) [Bartkiewicz 1984]; 3',5'-cAMP (4% inhibition at 2 mM) [Bartkiewicz 1984]; 5'-AMP (56% inhibition at 2 mM) [Bartkiewicz 1984]; adenosine 2'-monophosphate (8% inhibition at 2 mM) [Bartkiewicz 1984]; adenosine 3'-monophosphate (8% inhibition at 2 mM) [Bartkiewicz 1984]; alpha,beta-methylene adenosine 5'-triphosphate (25% inhibition at 2 mM) [Bartkiewicz 1984]; ATP (44% inhibition at 2 mM) [Bartkiewicz 1984]; diphosphate (8% inhibition at 2 mM) [Bartkiewicz 1984]; NAD+ (84% inhibition at 2 mM) [Bartkiewicz 1984]; phosphate (18% inhibition at 2 mM) [Bartkiewicz 1984]; 5'-AMP (effective inhibitor, Ki: 0.5 mM) [Kole 1976]; adenosine 3'-monophosphate (Ki: 1 mM) [Kole 1976]; Cu2+ (45% inhibition at 1 mM) [Kole 1976]; Hg2+ (25% inhibition at 1 mM) [Kole 1976]; phosphate (Ki: 4 mM) [Kole 1976]; 5'-AMP (49% inhibition at 40 mM) [Kornberg 1950]; Borate (strong inhibition at pH 8.5, not at pH 7.4) [Kornberg 1950]; diphosphate (strong inhibition at pH 8.5, not at pH 7.4) [Kornberg 1950]; NADH (effective inhibition of DPN splitting) [Kornberg 1950]; nicotinamide (19% inhibition at 100 mM) [Kornberg 1950]; NMN (10% inhibition at 40 mM) [Kornberg 1950]
Ki in Solanum tuberosum: 1 mM for adenosine 3'-monophosphate [Kole 1976]; 4 mM for phosphate [Kole 1976]
KM in Solanum tuberosum: 0.05 mM for NAD+ [Bartkiewicz 1984]; 0.05 mM for 5',5'-diadenosine diphosphate [Bartkiewicz 1984]; 0.05 mM for 5',5'-diadenosine triphosphate [Bartkiewicz 1984]; 0.1 mM for 7-methyl 5'-guanosine 2'-O-methylguanosine triphosphate [Bartkiewicz 1984]; 0.2 mM for 5',5'-diadenosine tetraphosphate [Bartkiewicz 1984]; 0.5 mM for ATP [Bartkiewicz 1984]; 0.5 mM for dATP [Bartkiewicz 1984]; 1 mM for thymidine 5'-monophosphate p-nitrophenyl ester [Bartkiewicz 1984]; 1.3 mM for thymidine 5'-diphospho 5'-thymidine [Bartkiewicz 1984]; 2.3 mM for 2',3'-cAMP [Bartkiewicz 1984]; 2.7 mM for thymidine 3'-diphospho 3'-thymidine [Bartkiewicz 1984]; 6.1 mM for thymidine 3'-monophosphate p-nitrophenyl ester [Bartkiewicz 1984]; 0.8 mM for thymidine 5'-monophosphate p-nitrophenyl ester [Kole 1976]; 1.2 mM for p-nitrophenylphosphate [Kole 1976]; 1.3 mM for thymidine 3'-monophosphate p-nitrophenyl ester [Kole 1976]; 1.3 mM for bis(p-nitrophenylphosphate) [Kole 1976]; 2.5 mM for thymidine 5'-alpha-naphthylphosphate [Kole 1976]; 2.9 mM for thymidine 3'-alpha-naphthylphosphate [Kole 1976]
Specific activity in Solanum tuberosum: 2831 µmol/min/mg [Bartkiewicz 1984]; 50.3 µmol/min/mg [Kole 1976]; 36.7 µmol/min/mg [Kornberg 1950]
Source tissue in Solanum tuberosum: tuber [Bartkiewicz 1985, Bartkiewicz 1984, Kole 1976, Kornberg 1950, Cameselle 2001]
Post-translational modification in Solanum tuberosum: glycoprotein [Bartkiewicz 1984]
Subunits in Solanum tuberosum: dimer (2 * 74000, SDS-PAGE, alkali-treated preparation, different substrate specificity compared to the tetrameric form) [Bartkiewicz 1985]; tetramer (4 * 74000, SDS-PAGE) [Bartkiewicz 1985, Bartkiewicz 1984]
Molecular weight in Solanum tuberosum: 74000 Da (4 * 74000, SDS-PAGE) [Bartkiewicz 1985, Bartkiewicz 1984]; 74000 Da (2 * 74000, SDS-PAGE, alkali-treated preparation, different substrate specificity compared to the tetrameric form) [Bartkiewicz 1985]; 346000 Da (sucrose density gradient centrifugation) [Bartkiewicz 1985, Bartkiewicz 1984]
pH optimum in Solanum tuberosum: 6.5-8.5 [Kornberg 1950]
pH range in Solanum tuberosum: 5-7 (optimal activity within) [Kole 1976]
pH stability in Solanum tuberosum: 4 (50% decreased activity) [Kornberg 1950]; 9 (50% decreased activity) [Kornberg 1950]
Thermal stability in Solanum tuberosum: 45 °C (rapid loss of activity for the dimeric form, tetrameric form remains fully stable) [Bartkiewicz 1985]; 55 °C (full stability for the tetramer up to 1 h) [Bartkiewicz 1985]; 75 °C (55% loss of activity in 5 min) [Kole 1976]
Stability in Solanum tuberosum: tetrameric form stored at 4°C for longer periods remains active, but in aqueous solution higher insoluble aggregates formed [Bartkiewicz 1985]
Storage in Solanum tuberosum: 0-5°C, remarkably stable within 15 months [Kornberg 1950]
Purification in Solanum tuberosum: to homogeneity, chromatography techniques [Bartkiewicz 1984]; near homogeneity [Kole 1976]

Enzyme: EC 3.6.1.9: nucleotide diphosphatase.
Names used in Rattus sp.: nucleotide pyrophosphatase/phosphodiesterase-I [Lopez-Gomez 1998, Uriarte 1995]; ecto-nucleotide pyrophosphatase [Grobben 2000, Grobben 1999]
Protein in Rattus norvegicus: studied in [Ohe 2003, Cameselle 2001, Fuerstenau 2006, Fuerstenau 2008, Buffon 2010, Laketa 2010]; Enpp3 (P97675) (NPP3, recombinant) [Vollmayer 2003]; Enpp3 (P97675), Enpp1 (Q924C3) [Cognato 2008]; Enpp3 (P97675), Enpp1 (Q924C3) (Enpp3 (P97675): isoform E-NPP3; Enpp1 (Q924C3): isoform E-NPP1) [Henz 2009]; male [Pochmann 2012]; Enpp1 (Q924C3) [Lee 2017]
Names used in Rattus norvegicus: NPP-5 [Ohe 2003]; nucleotide pyrophosphatase-5 [Ohe 2003]; NPP3 [Vollmayer 2003]; NPP [Cameselle 2001, Laketa 2010]; E-NPP [Fuerstenau 2008, Buffon 2010, Pochmann 2012]; ecto-nucleotide pyrophosphatase/phosphodiesterase [Fuerstenau 2008]; E-NPP1 (isozyme) [Cognato 2008]; E-NPP3 (isozyme) [Cognato 2008]; ectonucleotide pyrophosphatase/phosphodiesterase [Cognato 2008, Pochmann 2012]; E-NPP1 (isoform) [Henz 2009]; E-NPP3 (isoform) [Henz 2009]; ecto-nucleotide pyrophosphatase/phosphodiesterases [Henz 2009]; NPP 1 (isoform) [Buffon 2010]; NPP 2 (isoform) [Buffon 2010]; NPP 3 (isoform) [Buffon 2010]; nucleotide pyrophosphatase/phosphodiesterases [Buffon 2010]; nucleotide pyrophosphatase/phosphodiesterase [Laketa 2010]; see also EC 3.1.4.1 [Lee 2017]; NPP1 [Lee 2017]; nucleotide pyrophosphatase/phosphodiesterase 1 [Lee 2017]
Protein in Solanum tuberosum: potato [Bartkiewicz 1985, Bartkiewicz 1984, Kole 1976, Kornberg 1950]; studied in [Cameselle 2001]
Names used in Solanum tuberosum: NPP [Cameselle 2001]

References:
[Lopez-Gomez 1998] Lopez-Gomez, J.; Costas, M.J.; Meireles Ribeiro, J.; Fernandez, A.; Romero, A.; Avalos, M.; Cameselle, J.C. Glycine-enhanced inhibition of rat liver nucleotide pyrophosphatase/phosphodiesterase-I by EDTA: a full account of the reported inhibition by commercial preparations of acidic fibroblast growth factor (FGF-1) (1998), FEBS Lett., 421, 77-79.
[Uriarte 1995] Uriarte, M.; Stalmans, W.; Hickman, S.; Bollen, M. Regulation of purified hepatic PC-1 (phosphodiesterase-I/nucleotide pyrophosphatase) by threonine auto(de)phosphorylation and by binding of acidic fibroblast growth factor (1995), Biochem. J., 306, 271-277.
[Byrd 1985] Byrd, J.C.; Fearney, F.J.; Kim, Y.S. Rat intestinal nucleotide-sugar pyrophosphatase. Localization, partial purification, and substrate specificity (1985), J. Biol. Chem., 260, 7474-7480.
[Grobben 2000] Grobben, B.; Claes, P.; Roymans, D.; Esmans, E.L.; Van Onckelen, H.; Slegers, H. Ecto-nucleotide pyrophosphatase modulates the purinoceptor-mediated signal transduction and is inhibited by purinoceptor antagonists (2000), Br. J. Pharmacol., 130, 139-145.
[Grobben 1999] Grobben, B.; Anciaux, K.; Roymans, D.; Stefan, C.; Bollen, M.; Esmans, E.L.; Slegers, H. An ecto-nucleotide pyrophosphatase is one of the main enzymes involved in the extracellular metabolism of ATP in rat C6 glioma (1999), J. Neurochem., 72, 826-834.
[Bartkiewicz 1985] Bartkiewicz, M.; Grzybowska, E.; Sierakowska, H.; Shugar, D. Reassociable dimer subunit of potato nucleotide pyrophosphatase; specificity and stability (1985), Biochim. Biophys. Acta, 830, 313-319.
[Bartkiewicz 1984] Bartkiewicz, M.; Sierakowska, H.; Shugar, D. Nucleotide pyrophosphatase from potato tubers. Purification and properties (1984), Eur. J. Biochem., 143, 419-426.
[Kole 1976] Kole, R.; Sierakowska, H.; Shugar, D. Novel activity of potato nucleotide pyrophosphatase (1976), Biochim. Biophys. Acta, 438, 540-550.
[Bischof 1975] Bischof, E.; Tran-Thi, T.A.; Decker, K.F.A. Nucleotide pyrophosphatase of rat liver. A comparative study on the enzymes solubilized and purified from plasma membrane and endoplasmic reticulum (1975), Eur. J. Biochem., 51, 353-361.
[Decker 1972] Decker, K.; Bischoff, E. Purification and properties of nucleotide pyrophosphatase from rat liver plasma membranes (1972), FEBS Lett., 21, 95-98.
[Bachorik 1972] Bachorik, P.S.; Dietrich, L.S. The purification and properties of detergent-solubilized rat liver nucleotide pyrophosphatase (1972), J. Biol. Chem., 247, 5071-5078.
[Kornberg 1950] Kornberg, A.; Pricer, W.E. Nucleotide pyrophosphatase (1950), J. Biol. Chem., 182, 763-778.
[Ohe 2003] Ohe, Y.; Ohnishi, H.; Okazawa, H.; Tomizawa, K.; Kobayashi, H.; Okawa, K.; Matozaki, T. Characterization of nucleotide pyrophosphatase-5 as an oligomannosidic glycoprotein in rat brain (2003), Biochem. Biophys. Res. Commun., 308, 719-725.
[Vollmayer 2003] Vollmayer, P.; Clair, T.; Goding, J.W.; Sano, K.; Servos, J.; Zimmermann, H. Hydrolysis of diadenosine polyphosphates by nucleotide pyrophosphatases/phosphodiesterases (2003), Eur. J. Biochem., 270, 2971-2978.
[Cameselle 2001] Cameselle, J.C.; Agudo, A.; Canales, J.; Costas, M.J.; Fernandez, A.; Flores, A.; Garcia-Diaz, M.; Gonzalez-Santiago, S.; Lopez-Gomez, J.; Ribeiro, J.M.; Vergeles, J.M. Nucleotide ester-forming alcoholytic activities of nucleotide pyrophosphatases: implications for practical biotransformation, enzyme mechanisms and biological function (2001), J. Mol. Catal. B, 11, 469-485.
[Fuerstenau 2006] Fuerstenau, C.R.; Trentin, D.d.S.; Barreto-Chaves, M.L.; Sarkis, J.J. Ecto-nucleotide pyrophosphatase/phosphodiesterase as part of a multiple system for nucleotide hydrolysis by platelets from rats: kinetic characterization and biochemical properties (2006), Platelets, 17, 84-91.
[Fuerstenau 2008] Fuerstenau, C.R.; Trentin, D.d.a..S.; Gossenheimer, A.N.; Ramos, D.B.; Casali, E.A.; Barreto-Chaves, M.L.; Sarkis, J.J. Ectonucleotidase activities are altered in serum and platelets of L-NAME-treated rats (2008), Blood Cells Mol. Dis., 41, 223-229.
[Cognato 2008] Cognato, G.d.e..P.; Czepielewski, R.S.; Sarkis, J.J.; Bogo, M.R.; Bonan, C.D. Expression mapping of ectonucleotide pyrophosphatase/phosphodiesterase 1-3 (E-NPP1-3) in different brain structures during rat development (2008), Int. J. Dev. Neurosci., 26, 593-598.
[Henz 2009] Henz, S.L.; Cognato, G.d.e..P.; Vuaden, F.C.; Bogo, M.R.; Bonan, C.D.; Sarkis, J.J. Influence of antidepressant drugs on ecto-nucleotide pyrophosphatase/phosphodiesterases (E-NPPs) from salivary glands of rats (2009), Arch. Oral Biol., 54, 730-736.
[Buffon 2010] Buffon, A.; Casali, E.A.; Cardoso, V.V.; Zerbini, L.F.; Robson, S.C.; Sarkis, J.J.; Wink, M.R. Differential expression of nucleotide pyrophosphatase/phosphodiesterases by Walker 256 mammary cancer cells in solid tumors and malignant ascites (2010), Life Sci., 86, 435-440.
[Laketa 2010] Laketa, D.; Bjelobaba, I.; Savic, J.; Lavrnja, I.; Stojiljkovic, M.; Rakic, L.; Nedeljkovic, N. Biochemical characterization of soluble nucleotide pyrophosphatase/phosphodiesterase activity in rat serum (2010), Mol. Cell. Biochem., 339, 99-106.
[Pochmann 2012] Pochmann, D.; Innocente, A.M.; Buffon, A.; Freitas Sarkis, J.J.; de Oliveira Porciuncula, L. Biochemical characterization of an ectonucleotide pyrophosphatase/phosphodiesterase (E-NPP, E.C. 3.1.4.1) from rat cardiac soluble and microsomal fractions (2012), J. Enzyme Inhib. Med. Chem., 27, 29-36.
[Lee 2017] Lee, S.Y.; Mueller, C.E. Nucleotide pyrophosphatase/phosphodiesterase 1 (NPP1) and its inhibitors (2017), MedChemComm, 8, 823-840 .